EC 4.1.1.123: phenyl-phosphate phosphatase/carboxylase (BRENDA)
KEGG pathways: Aminobenzoate degradation; Microbial metabolism in diverse environments
MetaCyc pathways: phenol degradation II (anaerobic)

Protein:
- Thauera aromatica, Thauera aromatica DSM 6984 [Schühle 2004]

Natural substrates and products:
- phenyl phosphate + CO2 + H2O -> 4-hydroxybenzoate + phosphate; Thauera aromatica, Thauera aromatica DSM 6984 [Schühle 2004]

Substrates and products:
- phenyl phosphate + CO2 + H2O -> 4-hydroxybenzoate + phosphate (the enzyme also catalyzes the exchange of free CO2 with the carboxyl group of 4-hydroxybenzoate. The 14CO2 exchange reaction catalyzed by the three subunits of the core enzyme (54, 53, and 10 kDa) requires the fully reversible release of CO2 from 4-hydroxybenzoate with formation of a tightly enzyme-bound phenolate intermediate. Carboxylation of phenylphosphate requires in addition the 18-kDa subunit, which is thought to form the same enzyme-bound energized phenolate intermediate from phenylphosphate with virtually irreversible release of phosphate); Thauera aromatica, Thauera aromatica DSM 6984 [Schühle 2004]

Metals and ions:
- K+ (Km: 14 mM, requires K+ and a divalent metal cation (Mg2+ or Mn2+)); Thauera aromatica [Schühle 2004]
- Mg2+ (Km: 0.1 mM, requires K+ and a divalent metal cation (Mg2+ or Mn2+)); Thauera aromatica [Schühle 2004]
- Mn2+ (Km: 0.09 mM, requires K+ and a divalent metal cation (Mg2+ or Mn2+)); Thauera aromatica [Schühle 2004]

Inhibitors (-):
- 50 mM 2-mercaptoethanol, 1 mM dithioerythritol, or 0.5 mM titanium(III) citrate (in the presence of excess Mg2+), do not inhibit the enzyme activity; Thauera aromatica [Schühle 2004]
- Dithionite (enzyme preparation containing 6 M enzyme is completely inactivated by 0.1 mM dithionite, and the half-life was less than 1 min. Both the net carboxylation and isotope exchange activities are affected in the same way); Thauera aromatica [Schühle 2004]
- O2 (the enzyme is strongly inhibited by oxygen. The enzyme is inactivated in a stoichiometric way, and the half-life was less than 1 min. The phenylphosphate carboxylation and the CO2 exchange activities are equally affected); Thauera aromatica [Schühle 2004]

KM:
- 0.09 mM for Phenyl phosphate (30°C, pH 6.8); Thauera aromatica [Schühle 2004]
- 1.5 mM for CO2 (30°C, pH 6.8); Thauera aromatica [Schühle 2004]

Function:
- physiological function (the enzyme participates in an anaerobic phenol degradation pathway); Thauera aromatica [Schühle 2004]

Subunits:
- tetramer (1 * 54000 + 1 * 53000 + 1 * 18000 + 1 * 10000, SDS-PAGE); Thauera aromatica [Schühle 2004]

pH optimum:
- 6.8; Thauera aromatica [Schühle 2004]

pH range:
- 6-7.8 (pH 6.0: about 50% of maximal activity, pH 7.8: about 50% of maximal activity); Thauera aromatica [Schühle 2004]

Cloning:
- overexpression in Escherichia coli; Thauera aromatica [Schühle 2004]

Application:
- biotechnology (the enzyme system may be useful for biotechnical phenol carboxylation); Thauera aromatica [Schühle 2004]

Names used:
- phenyl phosphate carboxylase; Thauera aromatica [Schühle 2004]

References:
[Schühle 2004] Schühle, K.; Fuchs, G. Phenylphosphate carboxylase A new C-C lyase involved in anaerobic phenol metabolism in Thauera aromatica (2004), J. Bacteriol., 186, 4556-4567 .